Regulog: Irr - Rhodobacterales
Species: Rhodobacterales
Database: RegPrecise 3
Biological process: Iron homeostasis
Effector: Heme
Regulator family: FUR
Regulator type: Transcription factor
Regulation mode: repressor
Genomes: Silicibacter TM1040 (12 genes); Sulfitobacter sp. EE-36 (13 genes); Roseovarius nubinhibens ISM (16 genes); Silicibacter pomeroyi DSS-3 (4 genes); Oceanicola batsensis HTCC2597 (12 genes); Rhodobacter sphaeroides 2.4.1 (2 genes); Jannaschia sp. CCS1 (14 genes); Loktanella vestfoldensis SKA53 (11 genes); Oceanicola granulosus HTCC2516 (10 genes); Roseobacter sp. MED193 (12 genes); Roseovarius sp. 217 (13 genes); Rhodobacterales bacterium HTCC2654 (4 genes)
Most common sites: ACCTTAGAACTGTTCTAAAGA, AATTTAGAACCATTCCAAAAC, AACTTAGAATAATTCTGAACT, AGTTTAGAACGGTTCTAACTT, AACTTAGAATCGTTCCAAACC, AGTTTAGAATAATTCCAAAAA

Regulated gene orthologs, most conserved first:
- iscR (Iron-sulfur cluster regulator IscR): 10 of 12 genomes (TM1040_1240, EE36_14302, ISM_16015, SPO2025, OB2597_03589, Jann_2366, SKA53_05183, OG2516_03700, MED193_04321, ROS217_20542)
- fssA (putative nifU-like iron-sulphur cluster scaffold protein): 10 of 12 genomes (TM1040_3091, EE36_09510, ISM_02850, SPO0382, OB2597_10089, Jann_0865, SKA53_14701, MED193_10358, ROS217_10487, RB2654_18613)
- sufS (Cysteine desulfurase (EC 2.8.1.7)): 9 of 12 genomes (TM1040_1241, EE36_14307, ISM_16010, OB2597_03584, Jann_2365, SKA53_05178, OG2516_03695, MED193_04316, ROS217_20537)
- sufB (Iron-sulfur assembly protein SufB): 9 of 12 genomes (TM1040_1242, EE36_14312, ISM_16005, OB2597_03579, Jann_2364, SKA53_05173, OG2516_03690, MED193_04311, ROS217_20532)
- sufC (Iron-sulfur cluster assembly ATPase protein SufC): 9 of 12 genomes (TM1040_1245, EE36_14327, ISM_15975, OB2597_03564, Jann_2359, SKA53_05168, OG2516_03675, MED193_04291, ROS217_20517)
- sufD (Iron-sulfur cluster assembly protein SufD): 9 of 12 genomes (TM1040_1246, EE36_14332, ISM_15970, OB2597_03559, Jann_2358, SKA53_05163, OG2516_03670, MED193_04286, ROS217_20512)
- PF04893 (hypothetical protein): 9 of 12 genomes (TM1040_1247, EE36_14337, ISM_15965, OB2597_03554, Jann_2357, SKA53_05158, OG2516_03665, MED193_04281, ROS217_20507)
- sufS2 (Cysteine desulfurase (EC 2.8.1.7), SufS subfamily): 9 of 12 genomes (TM1040_1249, EE36_14347, ISM_15955, OB2597_03544, Jann_2355, SKA53_05148, OG2516_03655, MED193_04271, ROS217_20497)
- mbfA (membrane-bound ferritin): 6 of 12 genomes (ISM_08740, SPO3842, RSP_0850, SKA53_14166, ROS217_11126, RB2654_16991)
- PF01906 (hypothetical protein): 4 of 12 genomes (TM1040_1243, OB2597_03574, MED193_04301, ROS217_20527)
- PF02475 (Methyltransferase FkbM): 4 of 12 genomes (TM1040_1244, ISM_15995, Jann_2362, OG2516_03685)
- katG (Catalase (EC 1.11.1.6) / Peroxidase (EC 1.11.1.7)): 4 of 12 genomes (TM1040_2791, EE36_11399, ISM_16225, SKA53_14466)
- PF04230 (ExoV domain protein): 3 of 12 genomes (EE36_14322, Jann_2361, MED193_04296)
- PDB:3cvoA (hypothetical protein): 3 of 12 genomes (ISM_15980, OB2597_03569, OG2516_03680)
- ccpA (Cytochrome c551 peroxidase (EC 1.11.1.5)): 3 of 12 genomes (SPO0330, RSP_2395, ROS217_11501)
- dps (Non-specific DNA-binding protein Dps / Iron-binding ferritin-like antioxidant protein / Ferroxidase (EC 1.16.3.1)): 2 of 12 genomes (EE36_01790, Jann_3276)
- bfr (Bacterioferritin (cytochrome b1)): 1 of 12 genomes (OB2597_06815)
- TIGR01444 (Methyltransferase FkbM): 1 of 12 genomes (Jann_2363)
- irpA (Iron-regulated protein A precursor): 1 of 12 genomes (RB2654_13154)
- bfd (Bacterioferritin-associated ferredoxin): 1 of 12 genomes (RB2654_13144)
